2700049A03Rik (MGI:MGI:1924217)
Organism: Mus musculus
Type: Gene Ontology causal activity model

Annotated activities:
- 2700049A03Rik acts causally upstream of or within cilium assembly [sequence orthology: PMID 24421332]
- 2700049A03Rik acts causally upstream of or within regulation of establishment of protein localization [sequence orthology: PMID 24421332]
- 2700049A03Rik has protein binding [physical interaction: PMID 24421332]
Other statements:
- 2700049A03Rik (located in centrosome) [direct assay: PMID 24421332]
- 2700049A03Rik (located in ciliary basal body) [sequence orthology: PMID 24421332]